Curated chemical-gene interactions, Comparative Toxicogenomics Database
Organism: Mus musculus

Interactions in context:
- the compound inhibits the reaction [Scopolamine results in increased expression of ACHE protein] (PMID 32001261)
- the compound inhibits the reaction [Scopolamine results in decreased expression of CHRM1 protein] (PMID 32001261)
- the compound inhibits the reaction [Scopolamine results in increased expression of HMOX1 protein] (PMID 32001261)
- the compound inhibits the reaction [Scopolamine results in decreased expression of NFE2L2 protein] (PMID 32001261)

Effects on cell and tissue processes:
- the compound inhibits the reaction [Scopolamine results in decreased acetylcholine receptor signaling pathway], in Prefrontal Cortex (PMID 32001261)
- the compound inhibits the reaction [Scopolamine results in decreased cell redox homeostasis], in Prefrontal Cortex (PMID 32001261)
- the compound inhibits the reaction [[Scopolamine results in decreased cell redox homeostasis] which results in decreased abundance of Sulfhydryl Compounds], in Prefrontal Cortex (PMID 32001261)
- the compound inhibits the reaction [Scopolamine results in increased L-ascorbic acid metabolic process], in Prefrontal Cortex (PMID 32001261)
- the compound inhibits the reaction [[Scopolamine results in increased L-ascorbic acid metabolic process] which results in decreased abundance of Ascorbic Acid], in Prefrontal Cortex (PMID 32001261)
- the compound inhibits the reaction [Scopolamine results in increased lipid oxidation], in Prefrontal Cortex (PMID 32001261)
- the compound inhibits the reaction [[Scopolamine results in increased lipid oxidation] which results in increased abundance of Thiobarbituric Acid Reactive Substances], in Prefrontal Cortex (PMID 32001261)
- the compound inhibits the reaction [Scopolamine results in decreased long-term memory], in Brain (PMID 32001261)
- the compound inhibits the reaction [Scopolamine results in increased positive regulation of reactive oxygen species biosynthetic process], in Prefrontal Cortex (PMID 32001261)
- the compound inhibits the reaction [Scopolamine results in decreased short-term memory], in Brain (PMID 32001261)

Compound: 7-fluoro-1,3-diphenylisoquinoline-1-amine (MeSH C000614591)
